Curated chemical-gene interactions, Comparative Toxicogenomics Database
Organism: Homo sapiens

The compound results in decreased methylation of mRNA:
- CDX2 (PMID 16990345)

Interactions in context:
- [1-Naphthylisothiocyanate co-treated with the compound] affects the expression of ABCB11 mRNA (PMID 27344345)
- [Chlorpromazine co-treated with the compound] affects the expression of ABCB11 mRNA (PMID 27344345)
- [Ethinyl Estradiol co-treated with the compound] affects the expression of ABCB11 mRNA (PMID 27344345)
- [Methyltestosterone co-treated with the compound] affects the expression of ABCB11 mRNA (PMID 27344345)
- [1-Naphthylisothiocyanate co-treated with the compound] affects the expression of ABCB4 mRNA (PMID 27344345)
- [Chlorpromazine co-treated with the compound] affects the expression of ABCB4 mRNA (PMID 27344345)
- [Ethinyl Estradiol co-treated with the compound] affects the expression of ABCB4 mRNA (PMID 27344345)
- [Methyltestosterone co-treated with the compound] affects the expression of ABCB4 mRNA (PMID 27344345)
- [Methyltestosterone co-treated with the compound] affects the expression of ABCC3 mRNA (PMID 27344345)
- [1-Naphthylisothiocyanate co-treated with the compound] affects the expression of ABCG5 mRNA (PMID 27344345)
- [Methyltestosterone co-treated with the compound] affects the expression of ABCG5 mRNA (PMID 27344345)
- [1-Naphthylisothiocyanate co-treated with the compound] affects the expression of ABCG8 mRNA (PMID 27344345)
- [Chlorpromazine co-treated with the compound] affects the expression of ABCG8 mRNA (PMID 27344345)
- [Ethinyl Estradiol co-treated with the compound] affects the expression of ABCG8 mRNA (PMID 27344345)
- [Cyclosporine co-treated with the compound] affects the expression of AGT mRNA (PMID 27344345)
- [1-Naphthylisothiocyanate co-treated with the compound] affects the expression of AGTR1 mRNA (PMID 27344345)
- [Cyclosporine co-treated with the compound] affects the expression of AGTR1 mRNA (PMID 27344345)
- [Methyltestosterone co-treated with the compound] affects the expression of ALAS1 mRNA (PMID 27344345)
- [1-Naphthylisothiocyanate co-treated with the compound] affects the expression of ALDH1A1 mRNA (PMID 27344345)
- [Chlorpromazine co-treated with the compound] affects the expression of ALDH1A1 mRNA (PMID 27344345)
- [Cyclosporine co-treated with the compound] affects the expression of ALDH1A1 mRNA (PMID 27344345)
- [1-Naphthylisothiocyanate co-treated with the compound] affects the expression of APOB mRNA (PMID 27344345)
- [1-Naphthylisothiocyanate co-treated with the compound] affects the expression of APOC2 mRNA (PMID 27344345)
- [Cyclosporine co-treated with the compound] affects the expression of APOC2 mRNA (PMID 27344345)
- [1-Naphthylisothiocyanate co-treated with the compound] affects the expression of APOC4 mRNA (PMID 27344345)
- [Chlorpromazine co-treated with the compound] affects the expression of APOC4 mRNA (PMID 27344345)
- [Cyclosporine co-treated with the compound] affects the expression of APOC4 mRNA (PMID 27344345)
- [1-Naphthylisothiocyanate co-treated with the compound] affects the expression of APOF mRNA (PMID 27344345)
- [Chlorpromazine co-treated with the compound] affects the expression of APOF mRNA (PMID 27344345)
- [Cyclosporine co-treated with the compound] affects the expression of APOF mRNA (PMID 27344345)
- [1-Naphthylisothiocyanate co-treated with the compound] affects the expression of ATF4 mRNA (PMID 27344345)
- [Chlorpromazine co-treated with the compound] affects the expression of ATF4 mRNA (PMID 27344345)
- [Cyclosporine co-treated with the compound] affects the expression of ATF4 mRNA (PMID 27344345)
- [1-Naphthylisothiocyanate co-treated with the compound] affects the expression of BAAT mRNA (PMID 27344345)
- [1-Naphthylisothiocyanate co-treated with the compound] affects the expression of C1QB mRNA (PMID 27344345)
- [Cyclosporine co-treated with the compound] affects the expression of C1QB mRNA (PMID 27344345)
- [1-Naphthylisothiocyanate co-treated with the compound] affects the expression of C3 mRNA (PMID 27344345)
- [Chlorpromazine co-treated with the compound] affects the expression of C3 mRNA (PMID 27344345)
- [Ethinyl Estradiol co-treated with the compound] affects the expression of C3 mRNA (PMID 27344345)
- [Methyltestosterone co-treated with the compound] affects the expression of C3 mRNA (PMID 27344345)
- [1-Naphthylisothiocyanate co-treated with the compound] affects the expression of C4BPB mRNA (PMID 27344345)
- [1-Naphthylisothiocyanate co-treated with the compound] affects the expression of C5 mRNA (PMID 27344345)
- [Chlorpromazine co-treated with the compound] affects the expression of C6 mRNA (PMID 27344345)
- [1-Naphthylisothiocyanate co-treated with the compound] affects the expression of C9 mRNA (PMID 27344345)
- [1-Naphthylisothiocyanate co-treated with the compound] affects the expression of CAT mRNA (PMID 27344345)
- [Cyclosporine co-treated with the compound] affects the expression of CAT mRNA (PMID 27344345)
- [Cyclosporine co-treated with the compound] affects the expression of CCN2 mRNA (PMID 27344345)
- [1-Naphthylisothiocyanate co-treated with the compound] affects the expression of CD55 mRNA (PMID 27344345)
- [Cyclosporine co-treated with the compound] affects the expression of CD55 mRNA (PMID 27344345)
- [the compound results in decreased methylation of CDX2 mRNA] which results in increased expression of CDX2 mRNA (PMID 16990345)
- [1-Naphthylisothiocyanate co-treated with the compound] affects the expression of CEBPB mRNA (PMID 27344345)
- [1-Naphthylisothiocyanate co-treated with the compound] affects the expression of CES2 mRNA (PMID 27344345)
- [Chlorpromazine co-treated with the compound] affects the expression of CES2 mRNA (PMID 27344345)
- [Cyclosporine co-treated with the compound] affects the expression of CES2 mRNA (PMID 27344345)
- [1-Naphthylisothiocyanate co-treated with the compound] affects the expression of CFH mRNA (PMID 27344345)
- [Chlorpromazine co-treated with the compound] affects the expression of CFH mRNA (PMID 27344345)
- [Cyclosporine co-treated with the compound] affects the expression of CFH mRNA (PMID 27344345)
- [Ethinyl Estradiol co-treated with the compound] affects the expression of CFH mRNA (PMID 27344345)
- [1-Naphthylisothiocyanate co-treated with the compound] affects the expression of COL18A1 mRNA (PMID 27344345)
- [Chlorpromazine co-treated with the compound] affects the expression of COL18A1 mRNA (PMID 27344345)
- [Ethinyl Estradiol co-treated with the compound] affects the expression of COL18A1 mRNA (PMID 27344345)
- [1-Naphthylisothiocyanate co-treated with the compound] affects the expression of COL3A1 mRNA (PMID 27344345)
- [Cyclosporine co-treated with the compound] affects the expression of COL3A1 mRNA (PMID 27344345)
- [Ethinyl Estradiol co-treated with the compound] affects the expression of COL3A1 mRNA (PMID 27344345)
- [Methyltestosterone co-treated with the compound] affects the expression of COL3A1 mRNA (PMID 27344345)
- [1-Naphthylisothiocyanate co-treated with the compound] affects the expression of COL4A1 mRNA (PMID 27344345)
- [1-Naphthylisothiocyanate co-treated with the compound] affects the expression of CXCL10 mRNA (PMID 27344345)
- [1-Naphthylisothiocyanate co-treated with the compound] affects the expression of CYP1A2 mRNA (PMID 27344345)
- [Chlorpromazine co-treated with the compound] affects the expression of CYP1A2 mRNA (PMID 27344345)
- [Cyclosporine co-treated with the compound] affects the expression of CYP27A1 mRNA (PMID 27344345)
- [Cyclosporine results in decreased expression of CYP27A1 protein] which affects the abundance of the compound (PMID 26198044)
- [Ethinyl Estradiol co-treated with the compound] affects the expression of CYP27A1 mRNA (PMID 27344345)
- [Methyltestosterone co-treated with the compound] affects the expression of CYP27A1 mRNA (PMID 27344345)
- [Methyltestosterone co-treated with the compound] affects the expression of CYP2C8 mRNA (PMID 27344345)
- [1-Naphthylisothiocyanate co-treated with the compound] affects the expression of CYP2C9 mRNA (PMID 27344345)
- [Methyltestosterone co-treated with the compound] affects the expression of CYP2E1 mRNA (PMID 27344345)
- [Cyclosporine results in decreased expression of CYP7A1 protein] which affects the abundance of the compound (PMID 26198044)
- [1-Naphthylisothiocyanate co-treated with the compound] affects the expression of CYP8B1 mRNA (PMID 27344345)
- [Chlorpromazine co-treated with the compound] affects the expression of CYP8B1 mRNA (PMID 27344345)
- [Cyclosporine co-treated with the compound] affects the expression of CYP8B1 mRNA (PMID 27344345)
- [Cyclosporine results in decreased expression of CYP8B1 protein] which affects the abundance of the compound (PMID 26198044)
- [1-Naphthylisothiocyanate co-treated with the compound] affects the expression of DDIT3 mRNA (PMID 27344345)
- [Cyclosporine co-treated with the compound] affects the expression of DDIT3 mRNA (PMID 27344345)
- [Methyltestosterone co-treated with the compound] affects the expression of DDIT3 mRNA (PMID 27344345)
- [Cyclosporine co-treated with the compound] affects the expression of DHCR24 mRNA (PMID 27344345)
- [1-Naphthylisothiocyanate co-treated with the compound] affects the expression of DHCR7 mRNA (PMID 27344345)
- [Cyclosporine co-treated with the compound] affects the expression of DHCR7 mRNA (PMID 27344345)
- [Ethinyl Estradiol co-treated with the compound] affects the expression of DHCR7 mRNA (PMID 27344345)
- [1-Naphthylisothiocyanate co-treated with the compound] affects the expression of DNAJB1 mRNA (PMID 27344345)
- [Ethinyl Estradiol co-treated with the compound] affects the expression of DNAJB1 mRNA (PMID 27344345)
- [Cyclosporine co-treated with the compound] affects the expression of DNAJB11 mRNA (PMID 27344345)
- [1-Naphthylisothiocyanate co-treated with the compound] affects the expression of DNAJB9 mRNA (PMID 27344345)
- [Cyclosporine co-treated with the compound] affects the expression of DNAJB9 mRNA (PMID 27344345)
- [Cyclosporine co-treated with the compound] affects the expression of DNAJC1 mRNA (PMID 27344345)
- [Cyclosporine co-treated with the compound] affects the expression of DNAJC10 mRNA (PMID 27344345)
- [1-Naphthylisothiocyanate co-treated with the compound] affects the expression of EBP mRNA (PMID 27344345)
- [Cyclosporine co-treated with the compound] affects the expression of EBP mRNA (PMID 27344345)
- [Ethinyl Estradiol co-treated with the compound] affects the expression of EBP mRNA (PMID 27344345)
- [Ethinyl Estradiol co-treated with the compound] affects the expression of EDNRB mRNA (PMID 27344345)
- [1-Naphthylisothiocyanate co-treated with the compound] affects the expression of ERN1 mRNA (PMID 27344345)
- [Methyltestosterone co-treated with the compound] affects the expression of ERN1 mRNA (PMID 27344345)
- [1-Naphthylisothiocyanate co-treated with the compound] affects the expression of F5 mRNA (PMID 27344345)
- [Methyltestosterone co-treated with the compound] affects the expression of F9 mRNA (PMID 27344345)
- [1-Naphthylisothiocyanate co-treated with the compound] affects the expression of FASN mRNA (PMID 27344345)
- [Cyclosporine co-treated with the compound] affects the expression of FASN mRNA (PMID 27344345)
- [1-Naphthylisothiocyanate co-treated with the compound] affects the expression of FBP1 mRNA (PMID 27344345)
- [Chlorpromazine co-treated with the compound] affects the expression of FBP1 mRNA (PMID 27344345)
- [Cyclosporine co-treated with the compound] affects the expression of FBP1 mRNA (PMID 27344345)
- [Cyclosporine co-treated with the compound] affects the expression of FDFT1 mRNA (PMID 27344345)
- [Ethinyl Estradiol co-treated with the compound] affects the expression of FDFT1 mRNA (PMID 27344345)
- [1-Naphthylisothiocyanate co-treated with the compound] affects the expression of FDPS mRNA (PMID 27344345)
- [Cyclosporine co-treated with the compound] affects the expression of FDPS mRNA (PMID 27344345)
- [Methyltestosterone co-treated with the compound] affects the expression of FDPS mRNA (PMID 27344345)
- [1-Naphthylisothiocyanate co-treated with the compound] affects the expression of FETUB mRNA (PMID 27344345)
- [Chlorpromazine co-treated with the compound] affects the expression of FETUB mRNA (PMID 27344345)
- [Cyclosporine co-treated with the compound] affects the expression of FETUB mRNA (PMID 27344345)
- [Methyltestosterone co-treated with the compound] affects the expression of FETUB mRNA (PMID 27344345)
- [1-Naphthylisothiocyanate co-treated with the compound] affects the expression of FGA mRNA (PMID 27344345)
- [Chlorpromazine co-treated with the compound] affects the expression of FGA mRNA (PMID 27344345)
- [1-Naphthylisothiocyanate co-treated with the compound] affects the expression of FGF2 mRNA (PMID 27344345)
- [Chlorpromazine co-treated with the compound] affects the expression of FGF2 mRNA (PMID 27344345)
- [Cyclosporine co-treated with the compound] affects the expression of FGF2 mRNA (PMID 27344345)
- [1-Naphthylisothiocyanate co-treated with the compound] affects the expression of FTH1 mRNA (PMID 27344345)
- [Chlorpromazine co-treated with the compound] affects the expression of FTH1 mRNA (PMID 27344345)
- [1-Naphthylisothiocyanate co-treated with the compound] affects the expression of GADD45A mRNA (PMID 27344345)
- [Cyclosporine co-treated with the compound] affects the expression of GADD45A mRNA (PMID 27344345)
- [Methyltestosterone co-treated with the compound] affects the expression of GADD45A mRNA (PMID 27344345)
- [1-Naphthylisothiocyanate co-treated with the compound] affects the expression of GCGR mRNA (PMID 27344345)
- [Chlorpromazine co-treated with the compound] affects the expression of GCGR mRNA (PMID 27344345)
- [1-Naphthylisothiocyanate co-treated with the compound] affects the expression of GCLM mRNA (PMID 27344345)
- [1-Naphthylisothiocyanate co-treated with the compound] affects the expression of GSTA1 mRNA (PMID 27344345)
- [Chlorpromazine co-treated with the compound] affects the expression of GSTA1 mRNA (PMID 27344345)
- [Cyclosporine co-treated with the compound] affects the expression of GSTA1 mRNA (PMID 27344345)
- [1-Naphthylisothiocyanate co-treated with the compound] affects the expression of GSTK1 mRNA (PMID 27344345)
- [1-Naphthylisothiocyanate co-treated with the compound] affects the expression of HERPUD1 mRNA (PMID 27344345)
- [Cyclosporine co-treated with the compound] affects the expression of HERPUD1 mRNA (PMID 27344345)
- [1-Naphthylisothiocyanate co-treated with the compound] affects the expression of HSD17B2 mRNA (PMID 27344345)
- [1-Naphthylisothiocyanate co-treated with the compound] affects the expression of HSPA9 mRNA (PMID 27344345)
- [Cyclosporine co-treated with the compound] affects the expression of HSPA9 mRNA (PMID 27344345)
- [1-Naphthylisothiocyanate co-treated with the compound] affects the expression of HSPH1 mRNA (PMID 27344345)
- [Ethinyl Estradiol co-treated with the compound] affects the expression of HSPH1 mRNA (PMID 27344345)
- [1-Naphthylisothiocyanate co-treated with the compound] affects the expression of IDI1 mRNA (PMID 27344345)
- [Cyclosporine co-treated with the compound] affects the expression of IDI1 mRNA (PMID 27344345)
- [Ethinyl Estradiol co-treated with the compound] affects the expression of IDI1 mRNA (PMID 27344345)
- [1-Naphthylisothiocyanate co-treated with the compound] affects the expression of IGFBP1 mRNA (PMID 27344345)
- [1-Naphthylisothiocyanate co-treated with the compound] affects the expression of IGFBP3 mRNA (PMID 27344345)
- [Cyclosporine co-treated with the compound] affects the expression of IL1B mRNA (PMID 27344345)
- [1-Naphthylisothiocyanate co-treated with the compound] affects the expression of IL1RL1 mRNA (PMID 27344345)
- [Ethinyl Estradiol co-treated with the compound] affects the expression of IL1RL1 mRNA (PMID 27344345)
- [Methyltestosterone co-treated with the compound] affects the expression of IL1RL1 mRNA (PMID 27344345)
- [Methyltestosterone co-treated with the compound] affects the expression of IL1RN mRNA (PMID 27344345)
- [1-Naphthylisothiocyanate co-treated with the compound] affects the expression of INSIG1 mRNA (PMID 27344345)
- [Cyclosporine co-treated with the compound] affects the expression of INSIG1 mRNA (PMID 27344345)
- [1-Naphthylisothiocyanate co-treated with the compound] affects the expression of IRAK2 mRNA (PMID 27344345)
- [1-Naphthylisothiocyanate co-treated with the compound] affects the expression of ITGB2 mRNA (PMID 27344345)
- [Ethinyl Estradiol co-treated with the compound] affects the expression of ITGB2 mRNA (PMID 27344345)
- [1-Naphthylisothiocyanate co-treated with the compound] affects the expression of ITIH4 mRNA (PMID 27344345)
- [Cyclosporine co-treated with the compound] affects the expression of ITIH4 mRNA (PMID 27344345)
- [Cyclosporine co-treated with the compound] affects the expression of JUN mRNA (PMID 27344345)
- [Methyltestosterone co-treated with the compound] affects the expression of JUN mRNA (PMID 27344345)
- [1-Naphthylisothiocyanate co-treated with the compound] affects the expression of KLF4 mRNA (PMID 27344345)
- [Chlorpromazine co-treated with the compound] affects the expression of KLF4 mRNA (PMID 27344345)
- [Cyclosporine co-treated with the compound] affects the expression of KLF4 mRNA (PMID 27344345)
- [1-Naphthylisothiocyanate co-treated with the compound] affects the expression of KLF6 mRNA (PMID 27344345)
- [Methyltestosterone co-treated with the compound] affects the expression of KLF6 mRNA (PMID 27344345)
- [1-Naphthylisothiocyanate co-treated with the compound] affects the expression of KLKB1 mRNA (PMID 27344345)
- [Chlorpromazine co-treated with the compound] affects the expression of KLKB1 mRNA (PMID 27344345)
- [1-Naphthylisothiocyanate co-treated with the compound] affects the expression of KNG1 mRNA (PMID 27344345)
- [Chlorpromazine co-treated with the compound] affects the expression of KNG1 mRNA (PMID 27344345)
- [Ethinyl Estradiol co-treated with the compound] affects the expression of KNG1 mRNA (PMID 27344345)
- [Methyltestosterone co-treated with the compound] affects the expression of KNG1 mRNA (PMID 27344345)
- [Methyltestosterone co-treated with the compound] affects the expression of LRP5 mRNA (PMID 27344345)
- [1-Naphthylisothiocyanate co-treated with the compound] affects the expression of LSS mRNA (PMID 27344345)
- [Cyclosporine co-treated with the compound] affects the expression of LSS mRNA (PMID 27344345)
- [Methyltestosterone co-treated with the compound] affects the expression of LSS mRNA (PMID 27344345)
- [1-Naphthylisothiocyanate co-treated with the compound] affects the expression of MAFF mRNA (PMID 27344345)
- [Cyclosporine co-treated with the compound] affects the expression of MAFF mRNA (PMID 27344345)
- [Methyltestosterone co-treated with the compound] affects the expression of MAFF mRNA (PMID 27344345)
- [1-Naphthylisothiocyanate co-treated with the compound] affects the expression of MBL2 mRNA (PMID 27344345)
- [Cyclosporine co-treated with the compound] affects the expression of MBL2 mRNA (PMID 27344345)
- [Methyltestosterone co-treated with the compound] affects the expression of MET mRNA (PMID 27344345)
- [1-Naphthylisothiocyanate co-treated with the compound] affects the expression of MGST2 mRNA (PMID 27344345)
- [1-Naphthylisothiocyanate co-treated with the compound] affects the expression of MMP9 mRNA (PMID 27344345)
- [Cyclosporine co-treated with the compound] affects the expression of MSMO1 mRNA (PMID 27344345)
- [1-Naphthylisothiocyanate co-treated with the compound] affects the expression of NFE2L2 mRNA (PMID 27344345)
- [1-Naphthylisothiocyanate co-treated with the compound] affects the expression of NR0B2 mRNA (PMID 27344345)
- [Cyclosporine co-treated with the compound] affects the expression of NR0B2 mRNA (PMID 27344345)
- [1-Naphthylisothiocyanate co-treated with the compound] affects the expression of NR1H3 mRNA (PMID 27344345)
- [1-Naphthylisothiocyanate co-treated with the compound] affects the expression of NR1H4 mRNA (PMID 27344345)
- [1-Naphthylisothiocyanate co-treated with the compound] affects the expression of NR1I3 mRNA (PMID 27344345)
- [Chlorpromazine co-treated with the compound] affects the expression of NR1I3 mRNA (PMID 27344345)
- [Cyclosporine co-treated with the compound] affects the expression of NR1I3 mRNA (PMID 27344345)
- [Cyclosporine co-treated with the compound] affects the expression of NSDHL mRNA (PMID 27344345)
- [Methyltestosterone co-treated with the compound] affects the expression of PAPSS2 mRNA (PMID 27344345)
- [1-Naphthylisothiocyanate co-treated with the compound] affects the expression of PDGFRB mRNA (PMID 27344345)
- [1-Naphthylisothiocyanate co-treated with the compound] affects the expression of PON1 mRNA (PMID 27344345)
- [1-Naphthylisothiocyanate co-treated with the compound] affects the expression of PPRC1 mRNA (PMID 27344345)
- [Methyltestosterone co-treated with the compound] affects the expression of PRKCA mRNA (PMID 27344345)
- [1-Naphthylisothiocyanate co-treated with the compound] affects the expression of PROS1 mRNA (PMID 27344345)
- [Cyclosporine co-treated with the compound] affects the expression of PROS1 mRNA (PMID 27344345)
- [Ethinyl Estradiol co-treated with the compound] affects the expression of PROS1 mRNA (PMID 27344345)
- [1-Naphthylisothiocyanate co-treated with the compound] affects the expression of PTGS2 mRNA (PMID 27344345)
- [Methyltestosterone co-treated with the compound] affects the expression of PTGS2 mRNA (PMID 27344345)
- [1-Naphthylisothiocyanate co-treated with the compound] affects the expression of RRAS2 mRNA (PMID 27344345)
- [1-Naphthylisothiocyanate co-treated with the compound] affects the expression of RXRA mRNA (PMID 27344345)
- [Methyltestosterone co-treated with the compound] affects the expression of RXRA mRNA (PMID 27344345)
- [1-Naphthylisothiocyanate co-treated with the compound] affects the expression of SCARB1 mRNA (PMID 27344345)
- [Ethinyl Estradiol co-treated with the compound] affects the expression of SCARB1 mRNA (PMID 27344345)
- [Methyltestosterone co-treated with the compound] affects the expression of SCARB1 mRNA (PMID 27344345)
- [1-Naphthylisothiocyanate co-treated with the compound] affects the expression of SCD mRNA (PMID 27344345)
- [Cyclosporine co-treated with the compound] affects the expression of SDC mRNA (PMID 27344345)
- [1-Naphthylisothiocyanate co-treated with the compound] affects the expression of SDC1 mRNA (PMID 27344345)
- [Ethinyl Estradiol co-treated with the compound] affects the expression of SDC1 mRNA (PMID 27344345)
- [Methyltestosterone co-treated with the compound] affects the expression of SDC1 mRNA (PMID 27344345)
- [1-Naphthylisothiocyanate co-treated with the compound] affects the expression of SERPINA5 mRNA (PMID 27344345)
- [Cyclosporine co-treated with the compound] affects the expression of SERPIND1 mRNA (PMID 27344345)
- [Ethinyl Estradiol co-treated with the compound] affects the expression of SERPIND1 mRNA (PMID 27344345)
- [Methyltestosterone co-treated with the compound] affects the expression of SERPIND1 mRNA (PMID 27344345)
- [1-Naphthylisothiocyanate co-treated with the compound] affects the expression of SERPINE1 mRNA (PMID 27344345)
- [1-Naphthylisothiocyanate co-treated with the compound] affects the expression of SERPINF2 mRNA (PMID 27344345)
- [Cyclosporine co-treated with the compound] affects the expression of SERPINF2 mRNA (PMID 27344345)
- [Cyclosporine results in decreased activity of SLC10A1 protein] which affects the abundance of the compound (PMID 26198044)
- [1-Naphthylisothiocyanate co-treated with the compound] affects the expression of SLC22A7 mRNA (PMID 27344345)
- [Chlorpromazine co-treated with the compound] affects the expression of SLC22A7 mRNA (PMID 27344345)
- [Ethinyl Estradiol co-treated with the compound] affects the expression of SLC22A7 mRNA (PMID 27344345)
- [Methyltestosterone co-treated with the compound] affects the expression of SLC22A7 mRNA (PMID 27344345)
- [1-Naphthylisothiocyanate co-treated with the compound] affects the expression of SLC51B mRNA (PMID 27344345)
- [Chlorpromazine co-treated with the compound] affects the expression of SLC51B mRNA (PMID 27344345)
- [Cyclosporine co-treated with the compound] affects the expression of SLC51B mRNA (PMID 27344345)
- [Ethinyl Estradiol co-treated with the compound] affects the expression of SLC51B mRNA (PMID 27344345)
- [Methyltestosterone co-treated with the compound] affects the expression of SLC51B mRNA (PMID 27344345)
- [1-Naphthylisothiocyanate co-treated with the compound] affects the expression of SPP1 mRNA (PMID 27344345)
- [Chlorpromazine co-treated with the compound] affects the expression of SPP1 mRNA (PMID 27344345)
- [1-Naphthylisothiocyanate co-treated with the compound] affects the expression of STAT1 mRNA (PMID 27344345)
- [Ethinyl Estradiol co-treated with the compound] affects the expression of STIP1 mRNA (PMID 27344345)
- [1-Naphthylisothiocyanate co-treated with the compound] affects the expression of SULT2A1 mRNA (PMID 27344345)
- [1-Naphthylisothiocyanate co-treated with the compound] affects the expression of SYVN1 mRNA (PMID 27344345)
- [Cyclosporine co-treated with the compound] affects the expression of SYVN1 mRNA (PMID 27344345)
- [1-Naphthylisothiocyanate co-treated with the compound] affects the expression of TIMP2 mRNA (PMID 27344345)
- [Cyclosporine co-treated with the compound] affects the expression of TIMP2 mRNA (PMID 27344345)
- [1-Naphthylisothiocyanate co-treated with the compound] affects the expression of TNFRSF1B mRNA (PMID 27344345)
- [1-Naphthylisothiocyanate co-treated with the compound] affects the expression of TNFSF10 mRNA (PMID 27344345)
- [Methyltestosterone co-treated with the compound] affects the expression of TNFSF10 mRNA (PMID 27344345)
- [1-Naphthylisothiocyanate co-treated with the compound] affects the expression of TXNRD1 mRNA (PMID 27344345)
- [Chlorpromazine co-treated with the compound] affects the expression of TXNRD1 mRNA (PMID 27344345)
- [Cyclosporine co-treated with the compound] affects the expression of TXNRD1 mRNA (PMID 27344345)
- [Ethinyl Estradiol co-treated with the compound] affects the expression of TXNRD1 mRNA (PMID 27344345)
- [1-Naphthylisothiocyanate co-treated with the compound] affects the expression of VCAM1 mRNA (PMID 27344345)
- [Methyltestosterone co-treated with the compound] affects the expression of VCAM1 mRNA (PMID 27344345)

Effects on cell and tissue processes:
- the compound results in increased cell death, in Liver, Cell Line, Tumor (PMID 26176423)

Compound: Cholic Acids (MeSH D002793)
